Cannabinoid Receptor Antagonists
Mus musculus, Comparative Toxicogenomics Database, MeSH D063387

Cannabinoid Receptor Antagonists results in decreased activity of protein:
- Cnr1 (PMID 26732435)

Effects on cell and tissue processes:
- [Cannabinoid Receptor Antagonists results in decreased activity of CNR1 protein] inhibits the reaction [1-pentyl-3-(1-naphthoyl)indole results in decreased evoked excitatory postsynaptic potential], in CA1 Region, Hippocampal (PMID 26732435)
- [Cannabinoid Receptor Antagonists results in decreased activity of CNR1 protein] inhibits the reaction [XLR-11 results in decreased evoked excitatory postsynaptic potential], in CA1 Region, Hippocampal (PMID 26732435)
- [Cannabinoid Receptor Antagonists results in decreased activity of CNR1 protein] inhibits the reaction [1-pentyl-3-(1-naphthoyl)indole results in increased negative regulation of glutamate secretion, neurotransmission], in CA1 Region, Hippocampal (PMID 26732435)
- [Cannabinoid Receptor Antagonists results in decreased activity of CNR1 protein] inhibits the reaction [XLR-11 results in increased negative regulation of glutamate secretion, neurotransmission], in CA1 Region, Hippocampal (PMID 26732435)
- [Cannabinoid Receptor Antagonists results in decreased activity of CNR1 protein] inhibits the reaction [1-pentyl-3-(1-naphthoyl)indole results in increased negative regulation of long-term synaptic potentiation], in Hippocampus (PMID 26732435)
